Histidine Biosynthesis (SEED subsystem)

A scenario is the conversion of a defined substrate into a defined product. Each reaction list is pooled over the scenarios named above it and their alternative paths, so a single conversion may use only some of its reactions.

Scenario: PRPP to Histidine and AICAR
  ATP + H+ + PRPP => PPi + Phosphoribosyl-ATP (EC 2.4.2.17)
  H2O + Phosphoribosyl-ATP => PPi + 2 H+ + Phosphoribosyl-AMP (EC 3.6.1.31)
  H2O + Phosphoribosyl-AMP <=> phosphoribosylformiminoaicar-phosphate (EC 3.5.4.19)
  phosphoribosylformiminoaicar-phosphate <=> phosphoribulosylformimino-AICAR-phosphate (EC 5.3.1.16)
  L-Glutamine + phosphoribulosylformimino-AICAR-phosphate => L-Glutamate + D-erythro-imidazol-glycerol-phosphate + AICAR (EC 2.4.2.-, 4.1.3.-, 4.3.2.10)
  D-erythro-imidazol-glycerol-phosphate => H2O + imidazole acetol-phosphate (EC 4.2.1.19)
  2-Oxoglutarate + L-histidinol-phosphate <=> L-Glutamate + imidazole acetol-phosphate (EC 2.6.1.9)
  H2O + H+ + L-histidinol-phosphate => Phosphate + L-Histidinol (EC 3.1.3.15)
  NAD + L-Histidinol <=> NADH + 3 H+ + L-Histidinal (EC 1.1.1.23)
  H2O + NAD + L-Histidinal => NADH + 3 H+ + L-Histidine (EC 1.1.1.23)